Ngfrap1: innate immunity interactions
Curated in InnateDB. Organism: Mus musculus.

Tsc1 interacts with Ngfrap1 (physical association). coimmunoprecipitation, brain, PMID 17355907; affinity chromatography technology, PMID 17355907